Reaction: 3(S)-hydroxy-4-methyl-pentanoyl-CoA (MNXM744498) = 4-methyl-trans-2-pentenoyl-CoA (MNXM744500) + H2O (WATER)
Mass and charge balanced.
Compounds:
- 3(S)-hydroxy-4-methyl-pentanoyl-CoA (MNXM744498; vmhM:CE4802), C27H42N7O18P3S, charge -4, SMILES CC(C)[C@@H](O)CC(=O)SCCN=C([O-])CCN=C([O-])[C@@H](O)C(C)(C)COP(=O)(O)OP(=O)(O)OC[C@@H]1O[C@H](N2C=NC3=C(N)N=CN=C32)[C@@H](O)[C@H]1OP(=O)([O-])[O-]
- 4-methyl-trans-2-pentenoyl-CoA (MNXM744500; vmhM:CE4807), C27H40N7O17P3S, charge -4, SMILES CC(C)/C=C/C(=O)SCCN=C([O-])CCN=C([O-])[C@@H](O)C(C)(C)COP(=O)(O)OP(=O)(O)OC[C@@H]1O[C@H](N2C=NC3=C(N)N=CN=C32)[C@@H](O)[C@H]1OP(=O)([O-])[O-]
- H2O (WATER; mnx:WATER), H2O, charge 0, SMILES [H]O[H]

The same reaction in each source database:
- BiGG: 3(S)-Hydroxy-4-Methyl-Pentanoyl Coenzyme A = H2O H2O + 4-Methyl-Trans-2-Pentenoyl Coenzyme A
- VMH: Water + 4-methyl-trans-2-pentenoyl-CoA => 3(S)-hydroxy-4-methyl-pentanoyl-CoA

Names: Enoyl Coenzyme A Hydratase

Source identifiers: BiGG RE3194M, VMH RE3194M
MetaNetX MNXR162507
